Reaction: 4,8-dimethylnonanoyl-CoA (MNXM1104447) + FAD (MNXM1364149) = FADH2 (MNXM1105762) + 2 H(+) (MNXM1) + 4(R),8-dimethyl-trans-2-nonenoyl-CoA (MNXM744499)
Mass and charge balanced.
Compounds:
- 4,8-dimethylnonanoyl-CoA (MNXM1104447; chebi:77061), C32H52N7O17P3S, charge -4, SMILES CC(C)CCCC(C)CCC(=O)SCCNC(=O)CCNC(=O)[C@H](O)C(C)(C)COP(=O)([O-])OP(=O)([O-])OC[C@H]1O[C@@H](N2C=NC3=C2N=CN=C3N)[C@H](O)[C@@H]1OP(=O)([O-])[O-]
- FAD (MNXM1364149; chebi:57692), C27H33N9O15P2, charge 0, SMILES CC1=CC2=C(C=C1C)N(C[C@H](O)[C@H](O)[C@H](O)COP(=O)(O)OP(=O)(O)OC[C@H]1O[C@@H](N3C=NC4=C3N=CN=C4N)[C@H](O)[C@@H]1O)C1=NC(=O)NC(=O)C1=N2
- FADH2 (MNXM1105762; chebi:58307), C27H33N9O15P2, charge -2, SMILES CC1=CC2=C(C=C1C)N(C[C@H](O)[C@H](O)[C@H](O)COP(=O)([O-])OP(=O)([O-])OC[C@H]1O[C@@H](N3C=NC4=C3N=CN=C4N)[C@H](O)[C@@H]1O)C1=C(N2)C(=O)NC(=O)N1
- H(+) (MNXM1; mnx:PROTON), H, charge 1, SMILES [H+]
- 4(R),8-dimethyl-trans-2-nonenoyl-CoA (MNXM744499; vmhM:CE4806), C32H50N7O17P3S, charge -4, SMILES CC(C)CCC[C@H](C)/C=C/C(=O)SCCN=C([O-])CCN=C([O-])[C@@H](O)C(C)(C)COP(=O)(O)OP(=O)(O)OC[C@@H]1O[C@H](N2C=NC3=C(N)N=CN=C32)[C@@H](O)[C@H]1OP(=O)([O-])[O-]

The same reaction in each source database:
- BiGG: Flavin adenine dinucleotide reduced + 2 H+ + 4(R),8-Dimethyl-Trans-2-Nonenoyl Coenzyme A = Flavin adenine dinucleotide oxidized + 4,8 dimethylnonanoyl-CoA
- VMH: Flavin adenine dinucleotide oxidized + 4,8 dimethylnonanoyl-CoA => 2 h + Flavin adenine dinucleotide reduced + 4(R),8-dimethyl-trans-2-nonenoyl-CoA

Names: Medium-Chain Acyl Coenzyme A Dehydrogenase

Source identifiers: BiGG HMR_3522, VMH HMR_3522
MetaNetX MNXR158718
